Organisms with evidence: Arabidopsis thaliana colInferred from experiment [Peleman89], Escherichia coli K-12 substr. MG1655Inferred from experiment, Saccharomyces cerevisiae
Source: MetaCyc

Reactions in order:
1. ATP + L-methionine + H2O => S-adenosyl-L-methionine + phosphate + diphosphate (EC 2.5.1.6)
   enzyme: methionine adenosyltransferase, gene not recorded; cofactors: Co2+, Mn2+, Mg2+; activated by ammonium, K+; inhibited by GTP, cycloleucine, diphosphate, phosphate, S-adenosyl-L-methionine, ADP, L-ethionine, CTP, triphosphate
   enzyme: methionine adenosyltransferase [Saccharomyces cerevisiae], encoded by sam2 (YDR502C)
   enzyme: methionine adenosyltransferase [Saccharomyces cerevisiae], encoded by sam1 (YLR180W); cofactors: Mg2+, K+; activated by S-adenosyl-L-methionine; inhibited by GTP (competitive), cycloleucine (competitive), diphosphate (competitive), triphosphate (competitive), S-adenosyl-L-methionine, (2S)-2-aminohex-4-ynoate (competitive), trifluoromethionine (competitive), (2S,4Z)-2-aminohex-4-enoate (competitive)
   enzyme: S-adenosylmethionine synthase [Homo sapiens], encoded by MAT2B (MSTP045) + MAT2A (P31153)
   enzyme: methionine adenosyltransferase [Helicobacter pylori], encoded by metK (HP_0197); cofactors: Mg2+
   enzyme: methionine adenosyltransferase [Rattus norvegicus], encoded by Mat1a (P13444); inhibited by diphosphate, S-adenosyl-L-methionine
   enzyme: S-adenosylmethionine synthetase [Homo sapiens], encoded by MAT1A (Q00266)
   enzyme: methionine adenosyltransferase [Arabidopsis thaliana], encoded by SAM1 (At1g02500)
   enzyme: methionine adenosyltransferase [Oryza sativa], encoded by SAMS2 (Os01g0323600)
   enzyme: methionine adenosyltransferase [Escherichia coli], encoded by metK (b2942); cofactors: K+, Mg2+; inhibited by diimidotriphosphate (competitive), adenylyl-imidodiphosphate (competitive), UO2+, phosphate (noncompetitive), diphosphate (noncompetitive), triphosphate (competitive), L-norleucine, S-adenosyl-L-methionine (competitive), 3-(sulfanylcarbamoyl)-L-alanine (competitive); located in cytosol
   enzyme: S-adenosylmethionine synthetase [Bacillus subtilis], encoded by metK (BSU30550); cofactors: Mg2+; activated by K+ (allosteric)
   enzyme: methionine adenosyltransferase [Catharanthus roseus], encoded by SAMS1; located in cytoplasm

Genes (10): sam2, sam1, MAT2B, MAT2A, metK, Mat1a, MAT1A, SAM1, SAMS2, SAMS1

Pathway name: S-adenosyl-L-methionine biosynthesis

Identifier: SAM-PWY
Synonyms: S-adenosylmethionine biosynthesis
Pathway class: S-adenosyl-L-methionine Biosynthesis
Part of: superpathway of S-adenosyl-L-methionine biosynthesis; aspartate superpathway; L-methionine salvage cycle II (plants); L-methionine salvage cycle I (bacteria and plants); L-cysteine biosynthesis VI (reverse transsulfuration)
Linked pathways: L-methionine -> L-methionine biosynthesis I
Expected taxonomic range: Viridiplantae; Fungi; Archaea; Bacteria
References: PMID 2535470

Summary:
It has been said that no biological compound functions in as many different types of biological reactions as S-adenosyl-L-methionine (known as SAM or AdoMet). It is probably second only to ATP in the variety of reactions for which it serves as a cofactor. SAM is found in all living organisms, and fulfils three important roles:

* In transmethylation, SAM is the principal biological methyl donor.

* In transsulfuration, the sulfur atom of the SAM is converted via a series of enzymatic steps to cysteine, a precursor of taurine and glutathione, a major cellular anti-oxidant.

* In polyamine biosynthesis, SAM is the donor of aminopropyl groups.

The structure of SAM was first elucidated by Cantoni in 1951 [Cantoni51]. The key to SAM's activity lies in the presence of the high energy sulfonium ion, which activates each of the attached carbons toward nucleophilic attack. In most cases, SAM reacts by transfer of the S-methyl group to a long list of possible acceptors in transmethylation reactions.

SAM is synthesized in the cytosol of every cell from L-methionine and ATP, in a reaction catalyzed by methionine adenosyltransferase. In animals, up to half of the daily intake of L-methionine is converted to SAM. In this unusual reaction, the adenosyl moiety of ATP is transferred to methionine, forming a sulfonium ion which is a high energy reagent that can easily transfer its methyl group to a large variety of acceptor substrates including nucleic acids, proteins, phospholipids, biologic amines, and a long list of small molecules [Lu00].
